MNXR164244: deoxyribodipyrimidine photo-lyase

Reaction: two adjacent thymidines in DNA = hnu + CPD-20742
Not balanced or not checked.
EC numbers: 4.1.99.3 (deoxyribodipyrimidine photo-lyase)

The same reaction in each source database:
- MetaCyc RXN-19245: CPD-20742 + hν => two adjacent thymidines in DNA
